Thiamine diphosphate biosynthesis in Wigglesworthia glossinidia brevipalpis

Class: Cofactor biosynthesis

Member: Phosphomethylpyrimidine synthase, gene thiC (WIGBR5070), UniProt Q8D247, EC 4.1.99.17
  5-amino-1-(5-phospho-beta-D-ribosyl)imidazole + S-adenosyl-L-methionine = 4-amino-2-methyl-5-(phosphooxymethyl)pyrimidine + CO + 5'-deoxyadenosine + formate + L-methionine + 3 H(+) [RHEA:24840]
  Cofactors: [4Fe-4S] cluster
  Function: Catalyzes the synthesis of the hydroxymethylpyrimidine phosphate (HMP-P) moiety of thiamine from aminoimidazole ribotide (AIR) in a radical S-adenosyl-L-methionine (SAM)-dependent reaction.
  Evidence for the pathway: by sequence model
Member: Thiazole synthase, gene thiG (WIGBR5050), UniProt Q8D249, EC 2.8.1.10
  [ThiS sulfur-carrier protein]-C-terminal-Gly-aminoethanethioate + 2-iminoacetate + 1-deoxy-D-xylulose 5-phosphate = [ThiS sulfur-carrier protein]-C-terminal Gly-Gly + 2-[(2R,5Z)-2-carboxy-4-methylthiazol-5(2H)-ylidene]ethyl phosphate + 2 H2O + H(+) [RHEA:26297]
  Location: Cytoplasm
  Evidence for the pathway: by sequence model
